Gene cluster studied by experiment.
Organism: uncultured bacterium contig00059
Genome: JQ844187.1, 25-31062
Loci: AGS52250.1-AGS52280.1
Evidence: enzyme activity assay, reducing-sugar assay
PMID: 30116044

Genes in order:

AGS52250.1, 27-1271 (+): transporter, TC 3.A.1.1.10
AGS52251.1, 1344-2711 (-): CAZyme, GH1
AGS52252.1, 2860-3726 (+): transporter, TC 3.A.1.1.10
AGS52253.1, 3736-4653 (+): transporter, TC 3.A.1.1.29
AGS52254.1, 4710-5279 (-): hypothetical protein
AGS52255.1, 5230-5376 (+): hypothetical protein
AGS52256.1, 5373-6542 (-): putative cell surface protein/ lipoprotein
AGS52257.1, 6496-6621 (+): hypothetical protein
AGS52258.1, 6625-8319 (-): transglutaminase domain protein
AGS52259.1, 8304-8900 (-): hypothetical protein
AGS52260.1, 8988-10235 (-): hypothetical protein
AGS52261.1, 10235-11230 (-): signal transduction protein, AAA
AGS52262.1, 11387-12406 (+): transporter, TC 8.A.59.4.1
AGS52263.1, 12417-13001 (+): hypothetical protein
AGS52264.1, 13026-14717 (-): transporter, TC 3.A.12.1.1
AGS52265.1, 14735-15286 (-): cell division protein FtsK
AGS52266.1, 15314-15481 (-): hypothetical protein
AGS52267.1, 15575-17143 (-): CAZyme, GH44
AGS52268.1, 17284-18375 (-): 6-phosphofructokinase
AGS52269.1, 18379-19146 (-): nucleoside triphosphate pyrophosphohydrolase MazG
AGS52270.1, 19148-19777 (-): peptidyl-tRNA hydrolase
AGS52271.1, 19794-21557 (-): transporter, TC 1.C.39.4.5
AGS52272.1, 21636-22301 (+): hypothetical protein
AGS52273.1, 22390-25974 (+): transporter, TC 2.A.21.9.2
AGS52274.1, 25982-27415 (-): GTPase and tRNA-U34 5-formylation enzyme TrmE
AGS52275.1, 27408-28421 (-): membrane-associated phospholipid phosphatase
AGS52276.1, 28421-28534 (-): hypothetical protein
AGS52277.1, 28542-29108 (-): hypothetical protein
AGS52278.1, 29121-29957 (-): hypothetical protein
AGS52279.1, 30032-30856 (-): hypothetical protein
AGS52280.1, 30983-31215 (+): hypothetical protein

This is cellobiose degradation locus of uncultured bacterium contig00059 (PUL0413).